Pathway figure: Homocysteine metabolism is at the intersection of two main pathways: remethylation and trans-sulfuration
Paper: Is Hyperhomocysteinemia an Alzheimer’s disease (AD) risk factor, an AD marker or neither?. Jia-Min Zhuo, et al. Trends Pharmacol Sci. ;32(9):562-571. PMC3159702, Figure

Caption: Homocysteine metabolism is at the intersection of two main pathways: remethylation and trans-sulfuration. When the methionine level is low, homocysteine is remethylated into methionine; a process which requires vitamin B12 and folic acid as cofactors. Methionine then forms S-adenosyl-methionine (SAM), which serves as the major methyl group donor in the cell. After demethylation, SAM generates S-adenosyl-homocysteine (SAH) and eventually is0 hydrolyzed back to homocysteine for a new cycle. When methionine levels are high, homocysteine, through the trans-sulfuration pathway, condenses with serine to form cystathionine, and subsequently cysteine in an irreversible reaction.
